EC 5.3.4.1: protein disulfide-isomerase (BRENDA) (part 20 of 20)
Reaction: catalyses the rearrangement of -S-S- bonds in proteins

Names used (continued):
- protein-disulfide isomerase; Oldenlandia affinis, Homo sapiens, Conus amadis, Leishmania amazonensis, Saccharomyces cerevisiae [Gruber 2007, Versteeg 2007, Gowd 2007, Hong 2007, Sakoh-Nakatogawa 2009]
- RB60; Chlamydomonas reinhardtii [Levitan 2005, Alergand 2006, Gruber 2006]
- ScsC; Proteus mirabilis [Furlong 2019]
- SSO0192 (locus name); Saccharolobus solfataricus [Pedone 2006]
- SsPDO; Saccharolobus solfataricus [Pedone 2006]
- suppressor of copper sensitivity protein C; Proteus mirabilis [Furlong 2019]
- thiol-protein oxidoreductase; Conus marmoreus [Wang 2007]
- thioredoxin domain-containing protein 5; Homo sapiens [Chawsheen 2019]
- TXNDC5; Homo sapiens [Gulerez 2012, Chawsheen 2019]
- yPDI; Saccharomyces cerevisiae [Westphal 1999]

Organism:
- isoform PDI; Homo sapiens [Horibe 2008]
- protein disulfide-isomerase is identical with the beta-subunit of the prolyl 4-hydroxylase tetramer, alpha2beta2; Gallus gallus [Koivu 1987]

References:
[Koivu 1987] Koivu, J.; Myllylä, R.; Kivirikko, K.I. A simple procedure for the isolation of protein disulphide-isomerase (1987), Biochem. J., 237, 237-239.
[Westphal 1999] Westphal, V.; Darby, N.J.; Winther, J.R. Functional properties of the two redox-active sites in yeast protein disulfide isomerase in vitro and in vivo (1999), J. Mol. Biol., 286, 1229-1239.
[Levitan 2005] Levitan, A.; Trebitsh, T.; Kiss, V.; Pereg, Y.; Dangoor, I.; Danon, A. Dual targeting of the protein disulfide isomerase RB60 to the chloroplast and the endoplasmic reticulum (2005), Proc. Natl. Acad. Sci. USA, 102, 6225-6230.
[Pedone 2006] Pedone, E.; Limauro, D.; D'Alterio, R.; Rossi, M.; Bartolucci, S. Characterization of a multifunctional protein disulfide oxidoreductase from Sulfolobus solfataricus (2006), FEBS J., 273, 5407-5420.
[Wang 2007] Wang, Z.Q.; Han, Y.H.; Shao, X.X.; Chi, C.W.; Guo, Z.Y. Molecular cloning, expression and characterization of protein disulfide isomerase from Conus marmoreus (2007), FEBS J., 274, 4778-4787.
[Gruber 2007] Gruber, C.W.; Cemazar, M.; Clark, R.J.; Horibe, T.; Renda, R.F.; Anderson, M.A.; Craik, D.J. A novel plant protein-disulfide isomerase involved in the oxidative folding of cystine knot defense proteins (2007), J. Biol. Chem., 282, 20435-20446.
[Versteeg 2007] Versteeg, H.H.; Ruf, W. Tissue factor coagulant function is enhanced by protein-disulfide isomerase independent of oxidoreductase activity (2007), J. Biol. Chem., 282, 25416-25424.
[Gowd 2007] Gowd, K.H.; Krishnan, K.S.; Balaram, P. Identification of Conus amadis disulfide isomerase: minimum sequence length of peptide fragments necessary for protein annotation (2007), Mol. Biosyst., 3, 554-566.
[Hong 2007] Hong, B.X.; Soong, L. Identification and enzymatic activities of four protein disulfide isomerase (PDI) isoforms of Leishmania amazonensis (2007), Parasitol. Res., 102, 437-446.
[Alergand 2006] Alergand, T.; Peled-Zehavi, H.; Katz, Y.; Danon, A. The chloroplast protein disulfide isomerase RB60 reacts with a regulatory disulfide of the RNA-binding protein RB47 (2006), Plant Cell Physiol., 47, 540-548.
[Gruber 2006] Gruber, C.W.; Cemazar, M.; Heras, B.; Martin, J.L.; Craik, D.J. Protein disulfide isomerase: the structure of oxidative folding (2006), Trends Biochem. Sci., 31, 455-464.
[Horibe 2008] Horibe, T.; Kikuchi, M.; Kawakami, K. Interaction of human protein disulfide isomerase and human P5 with drug compounds: Analysis using biosensor technology (2008), Process Biochem., 43, 1330-1337.
[Sakoh-Nakatogawa 2009] Sakoh-Nakatogawa, M.; Nishikawa, S.; Endo, T. Roles of protein-disulfide isomerase-mediated disulfide bond formation of yeast Mnl1p in endoplasmic reticulum-associated degradation (2009), J. Biol. Chem., 284, 11815-11825.
[Gulerez 2012] Gulerez, I.E.; Kozlov, G.; Rosenauer, A.; Gehring, K. Structure of the third catalytic domain of the protein disulfide isomerase ERp46 (2012), Acta Crystallogr. Sect. F, 68, 378-381.
[Chawsheen 2019] Chawsheen, H.A.; Jiang, H.; Ying, Q.; Ding, N.; Thapa, P.; Wei, Q. The redox regulator sulfiredoxin forms a complex with thioredoxin domain-containing 5 protein in response to ER stress in lung cancer cells (2019), J. Biol. Chem., 294, 8991-9006 .
[Furlong 2019] Furlong, E.J.; Kurth, F.; Premkumar, L.; Whitten, A.E.; Martin, J.L. Engineered variants provide new insight into the structural properties important for activity of the highly dynamic, trimeric protein disulfide isomerase ScsC from Proteus mirabilis (2019), Acta Crystallogr. Sect. D, 75, 296-307.